MNXR133966: reaction in the MetaNetX namespace

Reaction: L-leucine + succinate = N-Succinyl-L-leucine + H2O
Not balanced or not checked.
Compounds:
- L-leucine (MNXM1106761; chebi:57427), C6H13NO2, charge 0, SMILES CC(C)C[C@H]([NH3+])C(=O)[O-]
- succinate (MNXM25; chebi:30031), C4H4O4, charge -2, SMILES O=C([O-])CCC(=O)[O-]
- N-Succinyl-L-leucine (MNXM164979; sabiorkM:24646), C10H15NO4, charge 0, SMILES CC(C)C[C@@H](C(=O)O)N1C(=O)CCC1=O
- H2O (WATER; mnx:WATER), H2O, charge 0, SMILES [H]O[H]
EC numbers: 3.5.1

The same reaction in each source database:
- SABIO-RK 9751: H2O + N-Succinyl-L-leucine = L-Leucine + Succinate
